Organism: Homo sapiens

Subunits:
Alpha-actinin-1 (ACTN1, UniProt P12814). F-actin cross-linking protein which is thought to anchor actin to a variety of intracellular structures. This is a bundling protein.
Beta-parvin (PARVB, UniProt Q9HBI1). Adapter protein that plays a role in integrin signaling via ILK and in activation of the GTPases CDC42 and RAC1 by guanine exchange factors, such as ARHGEF6. Is involved in the reorganization of the actin cytoskeleton and formation of lamellipodia. Plays a role in cell adhesion, cell spreading, establishment or maintenance of cell polarity, and cell migration.

Enzyme or complex: Affixin-actinin(alpha) complex